Category: Proton-translocating Cytochrome Oxidase (COX)
Organism: Homo sapiens
Source: TCDB, family

Members (16):
- COX16, COX4I1, COX4I2, COX5A, COX5B, COX6A2, COX6B2, COX7A1, COX7A2, COX7B2, COX7C, COX8A, COX8C, MT-CO1, MT-CO2, MT-CO3